Blood vessel cell specification enabled by akt1 Drer
Organism: Danio rerio
Type: Gene Ontology causal activity model
Gene products: akt1, akt2, akt3a, akt3b

Activities:
1. activity of akt1 [mutant phenotype: PMID 39101673]
   is causally upstream of or within regulation of blood vessel endothelial cell differentiation [mutant phenotype: PMID 39101673]

2. activity of akt2 [mutant phenotype: PMID 39101673]
   is causally upstream of or within regulation of blood vessel endothelial cell differentiation [mutant phenotype: PMID 39101673]

3. activity of akt3a [mutant phenotype: PMID 39101673]
   is causally upstream of or within regulation of blood vessel endothelial cell differentiation [mutant phenotype: PMID 39101673]

4. activity of akt3b [mutant phenotype: PMID 39101673]
   is causally upstream of or within regulation of blood vessel endothelial cell differentiation [mutant phenotype: PMID 39101673]